Organism: Saccharomyces cerevisiae S288C
EC: 1.1.1.116
General function: Involved in oxidoreductase activity
Specific function: D-arabinose + NAD(+) = D-arabinono-1,4-lactone + NADH

## Reactions
NAD + D-Arabinose <=> D-arabinono-1,4-lactone + NADH + hydron

## Metabolites
D-arabinono-1,4-lactone; NAD; NADH; NAD(+); D-Arabinose; hydron

## Gene Ontology
Function: oxidoreductase activity; catalytic activity
Process: oxidation reduction; metabolic process

## References
PMID 17097644, PMID 9169872

Protein: D-arabinose 1-dehydrogenase (ARA2, YMR041C, UniProt Q04212); also called NAD(+)-specific D-arabinose dehydrogenase